Metyrapone
Danio rerio, Comparative Toxicogenomics Database, MeSH D008797

Effects on cell and tissue processes:
- Metyrapone results in decreased cortisol biosynthetic process, in Body Regions (PMID 30530669)
- Metyrapone affects exploration behavior (PMID 31607853)
